Caption: Dynamic strain induces actin remodeling, along with LATS activation which phosphorylates both MST and AMOT. This results in release of AMOT from remodeling actin structures. MST then associates with and phosphorylates YAP, leading to YAP exclusion from the nucleus. In contrast, static strain promotes association of STRIPAK/PP2Ac with MST, resulting in MST dephosphorylation; thus de-phosphorylated YAP traffics to the nucleus
Paper: Mesenchymal stem cells differentiate dynamic from static load through variable regulation of the Hippo pathway. Zhihui Xie, et al. J Biomech. 2026 Apr;199(NA). PMC13033169, F7
Pathway figure: Proposed pathways by which dynamic and static strain cause divergent responses in Hippo signaling
